EC 3.2.1.64 in Bacillus subtilis
Subsystem of Immanuel2024 - Bacillus subtilis Levan Biosynthesis (BioModels MODEL2504110001), a genome-scale metabolic model of Bacillus subtilis. It holds 1 reaction and 1 gene.

1. Endolevanse(EC 3.2.1.64 ) (LEVB)
   H2O + Levan <=> Levanbiose  (extracellular)
   Genes: levB